Possible Homo sapiens genes, matched automatically to the figure's text: PAH, CYP1B1, CYP1A1, AHR

Caption: Effects of air pollution and ultraviolet radiation (UVR) on the skin. A simplified representation of the effects of epidermal keratinocyte effects of particulate matter (PM), polycyclic aromatic hydrocarbons (PAH), ozone (O3), and UVR. The AhR binds to PM, PHA, O3, and UVR adducts. After ligand binding, AhR translocates to the nucleus and induces the transcription of cytochrome P450 (CYP 1A1, CYP 1B1). CYP 1A1 generates toxic and reactive intermediates of xenobiotics, increasing ROS. In addition to the canonical AhR pathway, the activation of AhR affects NF-κB pathways. NF-κB induces an increase of proinflammatory cytokines and MMP and decreases TGF-β, and I collagen synthesis. ROS also induces NF-κB activation. Among the next targets of the pollutants are the proinflammatory mediators (COX and PGE2). Pollutants induce the production of NALP3a. NALP3 stimulates caspase-1 to promote proinflammatory cytokines. In epidermal KC, AhR activation results from the absorbance of UVB radiation by tryptophan (Trp). Trp induces the generation of 6-formylindolo[3,2-b]carbazole (FICZ). FICZ is a high-affinity ligand for AhR. ROS induced by pollutants alters lipids, proteins, and DNA. Also, oxidative stress causes overexpression of MMP in the ECM and collagen degradation.
Paper: Environmental Stressors on Skin Aging. Mechanistic Insights. Concepcion Parrado, et al. Front Pharmacol. 2019;10:759. PMC6629960, Figure 1
Pathway figure: Air pollution and ultraviolet radiation (UVR) on the skin
